Potential metabolic pathway of genistin and genistein
Enterohepatic Circulation and Pharmacokinetics of Genistin and Genistein in Rats. Ya-Yu Yang, et al. ACS Omega. 2019 Nov 5;4(19):18428-18433. PMC6844103, F1

Potential metabolic pathway of genistin and genistein. The glucoside of genistin can be degraded by the sugar group into genistein by the enzyme β-glucosidase. CYP: cytochrome P450; UGT: UDP-glucuronosyl-transferase; and SULT: sulfotransferase.
